LIMK1: innate immunity interactions
Curated in InnateDB. Organism: Homo sapiens.

LIMK1 interacts with EGR1 (physical association; LIMK1 dna). chromatin immunoprecipitation assay, prostate cancer cell line, PMID 19032775
LIMK1 interacts with ELAVL1 (physical association; LIMK1 rna). anti bait coimmunoprecipitation, epithelial cell, cervical cancer cell line, PMID 19322201
Phosphorylation of LIMK1 by SRPK1 (phosphorylation reaction; SRPK1 as enzyme, LIMK1 as enzyme target). protein kinase assay, PMID 23602568